Increase, Liver steatosis leads to Increase, Hepatocellular lipotoxicity
Key event relationship 3724, AOP-Wiki
Upstream event: Increase, Liver steatosis
Downstream event: Increase, Hepatocellular lipotoxicity

Part of:
- Increased 11β-Hydroxysteroid dehydrogenase type 1 activity leading to MASLD progression via insulin resistance-associated mitochondrial dysfunction (AOP 624)
- Increased 11β-Hydroxysteroid dehydrogenase type 1 activity leading to MASLD progression via insulin resistance-associated oxidative stress (AOP 625)
- Increased 11β-Hydroxysteroid dehydrogenase type 1 activity leading to MASLD progression via insulin resistance-associated endoplasmic reticulum stress (AOP 626)
- Increased 11β-Hydroxysteroid dehydrogenase type 1 activity leading to MASLD progression via lipogenesis-associated mitochondrial dysfunction (AOP 627)
- Increased 11β-Hydroxysteroid dehydrogenase type 1 activity leading to MASLD progression via lipogenesis-associated oxidative stress (AOP 628)
- Increased 11β-Hydroxysteroid dehydrogenase type 1 activity leading to MASLD progression via lipogenesis-associated endoplasmic reticulum stress (AOP 629)